Smurf1: innate immunity interactions
Curated in InnateDB. Organism: Mus musculus.

- Smurf1 interacts with Mavs (physical association). affinity chromatography technology, PMID 23087404; anti bait coimmunoprecipitation, macrophage, ascites, PMID 23087404
- Smurf1 interacts with Trib3 (physical association). two hybrid, PMID 17576816
- TRIB3 interacts with Smurf1 (physical association). anti tag coimmunoprecipitation, fibroblast, kidney, PMID 17576816